A biochemical reaction

## Equation
GTP + Uridine <=> GDP + UMP

## Compounds
GDP (C00035, C10H15N5O11P2)
GTP (C00044, C10H16N5O14P3)
UMP (C00105, C9H13N2O9P)
Uridine (C00299, C9H12N2O6)

## Substrate-product pairs
GDP / GTP (RC00002)
UMP / Uridine (RC00017)

## Pathways
Pyrimidine metabolism (map00240)
Metabolic pathways (map01100)
Nucleotide metabolism (map01232)

Name of this reaction: GTP:uridine 5'-phosphotransferase
KEGG reaction R00968

## Enzymes
uridine/cytidine kinase (EC 2.7.1.48)

## Orthologs
uridine kinase (udk, UCK, K00876): human UCKL1, UCK2, UCK1; budding yeast DAS2, URK1; Arabidopsis AT1G26190, UKL3, AT1G73980, UKL2, UKL5, UKL4, UK/UPRT1; E. coli udk

## Cross-references
RHEA: 27653
